Wortmannin
Cricetulus griseus, Comparative Toxicogenomics Database, MeSH D000077191

Interactions in context:
- Wortmannin inhibits the reaction [Acrolein results in increased activity of CASP7 protein] (PMID 17196791)
- Wortmannin inhibits the reaction [Acrolein results in increased activity of CASP9 protein] (PMID 17196791)
- Wortmannin inhibits the reaction [Acrolein results in increased cleavage of DFFA protein] (PMID 17196791)
- Wortmannin inhibits the reaction [EGF protein results in increased phosphorylation of RPS6KB1 protein] (PMID 12960407)
